An enzyme

Name of this enzyme: Deleted entry
EC 1.14.16.3
Class: Oxidoreductases > Acting on paired donors, with incorporation or reduction of molecular oxygen > With reduced pteridine as one donor, and incorporation of one atom of oxygen into the other donor

[Comment]
Deleted entry: anthranilate 3-monooxygenase. Withdrawn owing to insufficient evidence.

[History]
EC 1.14.16.3 created 1972, deleted 2020
